Pathway figure: Metabolic aberrations in ECs in atherosclerosis
Paper: Endothelial Cell Metabolism. Guy Eelen, et al. Physiol Rev. 2018 Jan 1;98(1):3-58. PMC5866357, F10

Caption: Metabolic aberrations in ECs in atherosclerosis. In atherosclerosis, ECs display prominent eNOS uncoupling leading to elevated ROS levels and reduced NO-mediated vasodilation. Underlying eNOS uncoupling are decreases in the levels of necessary cofactors (NADPH, CoQ10, BH4) resulting from deregulated metabolic pathways or enzyme activities, and methylation of the eNOS substrate arginine (ADMA). Acetyl-CoA, acetyl-coenzyme A; ADMA, asymmetrical dimethyl arginine; BH2, 7,8-dihydrobiopterin; BH4, tetrahydrobiopterin; CoQ10, coenzyme Q10; DHF, dihydrofolate; DHFR, dihydrofolate reductase; eNOS, endothelial nitric oxide synthase; FPP, farnesylpyrophosphate; GGPP, geranylgeranyl pyrophosphate; GTPCH, GTP cyclohydrolase; hCYS, homocysteine; HMG-CoA, hydroxymethylglutaryl coenzyme A; HMGR, 3-hydroxy-3-methylglutaryl-CoA reductase; HMGS, 3-hydroxy-3-methylglutaryl-CoA synthase; MET, methionine; meTHF, 5,10-methylene-methyltetrahydrofolate; mTHF, 5-methyltetrahydrofolate; MTHFR, methylenetetrahydrofolate reductase; NADPH, nicotinamide adenine dinucleotide phosphate; NO, nitric oxide; NOX, NADPH oxidase; PPP, pentose phosphate pathway; ROS, reactive oxygen species; SAM, S-adenosylmethionine; THF, tetrahydrofolate.
